MOB2 (Mps one binder kinase activator-like 2)
Signalling relations curated in SPIKE. Organism: Homo sapiens.

Interacts with: EWSR1 (Y2H) [PMID 16189514]; ATXN1 (Y2H) [PMID 16713569]